# SLC9A3 homodimer

Organism: Homo sapiens
Source: CORUM
Cell line: CHO cells
Purification: 3D electron microscopy
Reference: PMID 35613257

Sodium-proton exchanger 3 (NHE3/SLC9A3) located in the apical membrane of renal and gastrointestinal epithelia mediates salt and fluid absorption and regulates pH homeostasis.

Subunits (1):
- SLC9A3 (solute carrier family 9 member A3): Sodium/hydrogen exchanger 3; 2 copies

Synonyms: NHE3 homodimer
Functions: monoatomic ion transport; sodium:proton antiporter activity; potassium:proton antiporter activity; potassium ion transmembrane transport
Drugs: Tenapanor is an inhibitor of the sodium-proton (Na(+)/H(+)) exchanger NHE3, which plays a prominent role in sodium handling in the gastrointestinal tract and kidney (PMID: 24622516).
